One subsystem of Koduru2022 - Lactobacillus casei LC5 (BioModels MODEL2210190003), a genome-scale metabolic model of Lacticaseibacillus casei: 13 reactions and 14 genes.

reaction | equation | compartment | EC | gene rule | PMID
2-dehydro-3-deoxygluconokinase | 2-Dehydro-3-deoxy-D-gluconate + ATP → 2-Dehydro-3-deoxy-D-gluconate 6-phosphate + ADP + H+ | cytosol | 2.7.1.45 | COBRAProtein168 | -
gluconokinase | ATP + D-Gluconate → 6-Phospho-D-gluconate + ADP + H+ | cytosol | 2.7.1.12 | COBRAProtein298 | -
phosphogluconate dehydrogenase | 6-Phospho-D-gluconate + NAD+ → CO2 + NADH + D-Ribulose 5-phosphate | cytosol | - | COBRAProtein297 | -
ribose-5-phosphate isomerase | alpha-D-Ribose 5-phosphate ⇌ D-Ribulose 5-phosphate | cytosol | 5.3.1.6 | COBRAProtein483 | -
ribokinase | ATP + D-Ribose → ADP + H+ + alpha-D-Ribose 5-phosphate | cytosol | 2.7.1.15 | COBRAProtein474 or COBRAProtein473 | -
phosphoribosylpyrophosphate synthetase | ATP + alpha-D-Ribose 5-phosphate ⇌ AMP + H+ + 5-Phospho-alpha-D-ribose 1-diphosphate | cytosol | 2.7.6.1 | COBRAProtein450 or COBRAProtein451 | -
transketolase | alpha-D-Ribose 5-phosphate + D-Xylulose 5-phosphate ⇌ Glyceraldehyde 3-phosphate + Sedoheptulose 7-phosphate | cytosol | 2.2.1.1 | COBRAProtein693 or COBRAProtein673 | -
transaldolase | Glyceraldehyde 3-phosphate + Sedoheptulose 7-phosphate ⇌ D-Erythrose 4-phosphate + D-Fructose 6-phosphate | cytosol | 2.2.1.2 | COBRAProtein492 | -
Sedoheptulose 1 7 bisphosphate D glyceraldehyde 3 phosphate lyase | Sedoheptulose 1,7-bisphosphate ⇌ Dihydroxyacetone phosphate + D-Erythrose 4-phosphate | cytosol | 4.1.2.13 | COBRAProtein199 | -
transketolase | D-Erythrose 4-phosphate + D-Xylulose 5-phosphate ⇌ D-Fructose 6-phosphate + Glyceraldehyde 3-phosphate | cytosol | 2.2.1.1 | COBRAProtein693 or COBRAProtein673 | -
ATP Sedoheptulose 7 phosphate 1 phosphotransferase | Diphosphate + Sedoheptulose 7-phosphate ⇌ H+ + Phosphate + Sedoheptulose 1,7-bisphosphate | cytosol | 2.7.1.11 | COBRAProtein400 | -
Deoxyribokinase | ATP + Deoxyribose → 2-Deoxy-D-ribose 5-phosphate + ADP + H+ | cytosol | 2.7.1.15 | COBRAProtein168 | -
L ribulose 5 phosphate 3 epimerase | L-Xylulose 5-phosphate ⇌ L-Ribulose 5-phosphate | cytosol | 5.1.3.22 | COBRAProtein604 | -

Subsystem: Pentose phosphate pathway